Azithromycin
Mus musculus, Comparative Toxicogenomics Database, MeSH D017963

Azithromycin results in decreased expression of mRNA:
- Ar, Cited2, Cyp11b1, Cyp21a1, Hsd3b1, Pcna, Star (PMID 39890031)
- Casp3, Ctnnb1, Map2, Mki67, P2ry12, Sox2, Wnt3 (PMID 37995777)

Azithromycin results in decreased expression of protein:
- Ccl2, Il6, Tnf (PMID 20231397)
- Dlg4, Rbfox3, Sox2 (PMID 37995777)
- Pcna, Star (PMID 39890031)
- Il1b (PMID 18435685)

Azithromycin results in increased expression of mRNA:
- Aif1, Gfap, S100b (PMID 37995777)
- Casp3, Cyp11a1, Wt1 (PMID 39890031)

Azithromycin results in increased expression of protein:
- Arg1 (PMID 20231397)

Interactions in context:
- Azithromycin inhibits the reaction [Lipopolysaccharides results in increased expression of IL1B mRNA] (PMID 21195124)
- Azithromycin inhibits the reaction [Lipopolysaccharides results in increased expression of IL1B protein] (PMID 21195124)

Effects on cell and tissue processes:
- Azithromycin results in decreased adrenal gland development, in Adrenal Glands (PMID 39890031)
- [Azithromycin results in decreased expression of CITED2 mRNA] which results in decreased adrenal gland development, in Adrenal Glands (PMID 39890031)
- [Azithromycin affects brain development] which results in increased apoptotic chromosome condensation, in Fetus, Hippocampus (PMID 37995777)
- Azithromycin results in increased apoptotic chromosome condensation, in Fetus, Hippocampus (PMID 37995777)
- Azithromycin affects brain development, in Fetus, Hippocampus (PMID 37995777)
- Azithromycin affects macrophage activation, in Lung (PMID 20231397)
- Azithromycin results in decreased neurogenesis, in Fetus, Hippocampus (PMID 37995777)
- Azithromycin results in decreased response to oxidative stress, in Lung (PMID 18435685)
- Azithromycin results in decreased rough endoplasmic reticulum, in Fetus, CA1 Region, Hippocampal, Nissl Bodies (PMID 37995777)
